The complement of the secretome involved in colonization process in diderm-LPS bacteria
Proteinaceous determinants of surface colonization in bacteria: bacterial adhesion and biofilm formation from a protein secretion perspective. Caroline Chagnot, et al. Front Microbiol. 2013;4:303. PMC3796261, F2

The complement of the secretome involved in colonization process in diderm-LPS bacteria. Among the 9 distinct secretion systems through which a secreted protein can be translocated across the OM in diderm-LPS bacteria, the T1SS, T2SS, T3SS, T4SS, T5SS, T7SS, T8SS, and T9SS can be involved in colonization process (depicted in red). Translocation machineries depicted in violet are protein export pathway participating to the protein transport of effectors involved in colonization process. The T1SS can secrete adhesins, which the release into the extracellular milieu (GO:0005576) and/or the association to the external side of the OM (GO:0031244) remain to be clarified. Besides the secretion of adhesion factors, the T2SS is involved in the formation of Type 4 pilus (GO:0044096), i.e., the T2SS subfamily c (T2cSS). The subfamily a of the T3SS (T3aSS) can be involved in the formation of pilus structure (GO:0009289), i.e., either the injectisome or the Hrp (hypersensitive response and pathogenicity) pilus, whereas the subfamily b of the T3SS (T3bSS) is involved in flagellum assembly (GO:009288). The T4SS is involved in the formation of pili (GO:0009289), either pilus T (T4aSS) or pilus F (T4bSS). The T5SS is involved in the secretion of adhesion either integral (GO:0045203) or extrinsic (GO:0031244) to the OM. The T7SS (CUP; chaperone-usher pathway) is involved in the formation of Type 1 pilus, and the T8SS (ENP; extracellular nucleation-precipitation pathway) in the formation of pilus of the type curli. The T9SS (Por secretion system) can secrete adhesins involved in gliding motility. In addition, some surface proteins could use systems as yet uncovered, the so-called non-classical (NC) secretion. Only branches corresponding to the complement of the secretome involved in bacterial colonization are colored. Extracytoplasmic proteins, i.e., single proteins and supramolecular protein structures, potentially involved in surface colonization are depicted in blue. Orange and yellow arrows indicate the routes for proteins targeted to the CM possessing or lacking an N-terminal SP, respectively. Violet arrows indicate the routes for exported proteins and red arrows for secreted proteins. CP, cytoplasm; IM, inner membrane; PP, periplasm; OM, outer membrane; EC, extracellular milieu; SP, signal peptide.
